Reaction: orotate (MNXM235) + 2,3-dimethyl-6-phytylbenzene-1,4-diol (MNXM4266) = (S)-dihydroorotate (MNXM252) + beta-tocopherol (MNXM4488)
Not balanced or not checked.
Compounds:
- orotate (MNXM235; chebi:30839), C5H3N2O4, charge -1, SMILES O=C1C=C(C(=O)[O-])NC(=O)N1
- 2,3-dimethyl-6-phytylbenzene-1,4-diol (MNXM4266; chebi:75921), C28H48O2, charge 0, SMILES CC1=C(O)C=C(C/C=C(\C)CCC[C@H](C)CCC[C@H](C)CCCC(C)C)C(O)=C1C
- (S)-dihydroorotate (MNXM252; chebi:30864), C5H5N2O4, charge -1, SMILES O=C1C[C@@H](C(=O)[O-])NC(=O)N1
- beta-tocopherol (MNXM4488; chebi:47771), C28H48O2, charge 0, SMILES CC1=C2O[C@](C)(CCC[C@H](C)CCC[C@H](C)CCCC(C)C)CCC2=C(C)C(O)=C1

The same reaction in each source database:
- ModelSEED: S-Dihydroorotate + beta-Tocopherol = 2 H+ + Orotate + 2,3-Dimethyl-5-phytylquinol

Names: dihydroorotate dehydrogenase; DIHYDROOROTATE-DEHYDROGENASE-RXN.w.chlamyexp.BETA-TOCOPHEROL_DMPBQ; dihydroorotate dehydrogenase (quinone)
EC numbers: 1.3.5.2 (dihydroorotate dehydrogenase (quinone))
Source identifiers: ModelSEED rxn38869
MetaNetX MNXR182574
